CGP 28014
KEGG compound C15477

Properties:
- Formula: C12H19N3O
- Exact mass: 221.1528
- Mol weight: 221.30

Pathways:
- Catecholamine transferase inhibitors (map07216)

Cross-references:
- CAS: 111757-17-6
- PubChem: 17396471
- ChEBI: 79969
- NIKKAJI: J458.729D
